Automatic matches of the figure's words to Homo sapiens gene names (unchecked): SOX18, EIF1AX, SYBU, ADAMDEC1, SORD, NBL1, RPL3

Caption: Differentially regulated pathways obtained from IPA analysis A. Dilated Cardiomyopathy Signaling Pathway B. Cardiac Hypertrophy Signaling Pathway. C. Gene Network with disease overlay of cardiovascular disease from IPA analysis
Paper: KDM3A knockdown regulates COMP, LOX, COL8A1 and ACOT1 genes in myocardial fibrosis. Abrar A Alzhrani, et al. Bioinformation. 2024;20(4). PMC11161882, F3
Pathway figure: Differentially regulated pathways obtained from IPA analysis A
